MNXR120111: reaction in the MetaNetX namespace

Reaction: O-[S-5-hexenoylpantetheine-4'-phosphoryl]serine residue (MNXM147001) + 2 an oxidized ferredoxin [iron-sulfur] cluster (MNXM178) + 2 H2O (WATER) = 2 a reduced ferredoxin [iron-sulfur] cluster (MNXM169) + 2 H(+) (MNXM1) + O-(S-hexanoylpantetheine-4'-phosphoryl)-L-serine residue (MNXM728620) + O2 (MNXM735438)
Mass and charge balanced.
Compounds:
- O-[S-5-hexenoylpantetheine-4'-phosphoryl]serine residue (MNXM147001; chebi:86298), C20H33N3O9PS*2, charge -1, SMILES [*]N[C@@H](COP(=O)([O-])OCC(C)(C)[C@@H](O)C(=O)NCCC(=O)NCCSC(=O)CCCC=C)C([*])=O
- an oxidized ferredoxin [iron-sulfur] cluster (MNXM178; metacycM:Oxidized-ferredoxins), Fe2S2*8, charge 2, SMILES [*][*][Fe+3]1([*][*])[S-2][Fe+3]([*][*])([*][*])[S-2]1
- H2O (WATER; mnx:WATER), H2O, charge 0, SMILES [H]O[H]
- a reduced ferredoxin [iron-sulfur] cluster (MNXM169; metacycM:Reduced-ferredoxins), Fe2S2*8, charge 1, SMILES [*][*][Fe+2]1([*][*])[S-2][Fe+3]([*][*])([*][*])[S-2]1
- H(+) (MNXM1; mnx:PROTON), H, charge 1, SMILES [H+]
- O-(S-hexanoylpantetheine-4'-phosphoryl)-L-serine residue (MNXM728620; chebi:78459), C20H35N3O9PS*2, charge -1, SMILES [*]N[C@@H](COP(=O)([O-])OCC(C)(C)[C@@H](O)C(=O)NCCC(=O)NCCSC(=O)CCCCC)C([*])=O
- O2 (MNXM735438; chebi:15379), O2, charge 0, SMILES O=O

The same reaction in each source database:
- MetaCyc RXN-16467: a hexanoyl-[acp] + 2 a reduced ferredoxin [iron-sulfur] cluster + dioxygen + 2 H+ => a 5-hexenoyl-[acp] + 2 an oxidized ferredoxin [iron-sulfur] cluster + 2 H2O
